Organism: Homo sapiens
Source: CORUM
Cell line: in vitro
Purification: gst pull down
Reference: PMID 12039952

Subunits (2):
- PGR (progesterone receptor): Progesterone receptor
- PRMT2 (protein arginine methyltransferase 2): Protein arginine N-methyltransferase 2

Complex: PGR-PRMT2 complex
The presence of the ligand progesterone does not significantly affect the interaction between PRMT2 and progesterone receptor (PGR).
Functions: nucleus; positive regulation of DNA-templated transcription; cellular response to progesterone stimulus
Drugs: Using luciferase reporter gene experiments in CV-1 cells, it was shown that progesterone increases the activity of the PGR-PRMT2 complex (PMID: 12039952).
